O1a-O2a:*-C1y:C1d-C1d
KEGG reaction class RC00262 (atom-type changes at the reaction centre, the different atoms and the matched atoms)

## Substrate-product pairs
* 1'-Hydroxy-gamma-carotene / 1'-Hydroxy-gamma-carotene glucoside
* Protopanaxadiol / Ginsenoside C-K
* Cyanohydrin / Cyanoglycoside
* Rhodopinal / Rhodopinal glucoside
* Lotaustralin / (2R)-2-Hydroxy-2-methylbutanenitrile
* Hydroxychlorobactene / Hydroxychlorobactene glucoside
* Linamarin / Acetone cyanohydrin

## Reactions
* 1'-Hydroxy-gamma-carotene <=> 1'-Hydroxy-gamma-carotene glucoside (R07546)
* UDP-glucose + Protopanaxadiol <=> UDP + Ginsenoside C-K (R12382)
* UDP-glucose + Cyanohydrin <=> Cyanoglycoside + UDP (R04948)
* Rhodopinal <=> Rhodopinal glucoside (R07843)
* (2R)-2-Hydroxy-2-methylbutanenitrile + UDP-glucose <=> UDP + Lotaustralin (R10037)
* Hydroxychlorobactene <=> Hydroxychlorobactene glucoside (R07544)
* UDP-glucose + Acetone cyanohydrin <=> UDP + Linamarin (R03625)
* Lotaustralin + H2O <=> (2R)-2-Hydroxy-2-methylbutanenitrile + beta-D-Glucose (R10039)
* Linamarin + H2O <=> Acetone cyanohydrin + beta-D-Glucose (R10040)
* Cyanoglycoside + H2O <=> Cyanohydrin + D-Glucose (R04949)

## Pathways
* Cyanoamino acid metabolism (rn00460)
* Carotenoid biosynthesis (rn00906)
* Biosynthesis of various plant secondary metabolites (rn00999)
* Metabolic pathways (rn01100)
* Biosynthesis of secondary metabolites (rn01110)

## Orthologs
* beta-glucosidase [EC:3.2.1.21] (K01188)
* beta-glucosidase [EC:3.2.1.21] (K05349)
* beta-glucosidase [EC:3.2.1.21] (K05350)
* cyanohydrin beta-glucosyltransferase [EC:2.4.1.85] (K13030)
* chlorobactene glucosyltransferase (K14597)
* cyanohydrin UDP-glucosyltransferase [EC:2.4.1.-] (K16266)
* ginsenoside 20-O-glucosyltransferase [EC:2.4.1.363] (K23520)
